Reaction: H(+) [side 1] + ADP [side 1] + bistratamide A [side 1] + phosphate [side 1] = ATP [side 1] + bistratamide A [side 2] + H2O [side 1]
Mass and charge balanced. Transport between compartments.

The same reaction in each source database:
- ModelSEED: H2O [inside] + ATP [inside] + bistratamide A [outside] = ADP [inside] + Phosphate [inside] + H+ [inside] + bistratamide A [inside]

Names: oligopeptide-transporting ATPase; 3.6.3.23-RXN.ce.metaexp.CPD-10389_CPD-10389; ATP phosphohydrolase (oligopeptide-importing); oligopeptide permease
EC numbers: 3.6.3.23 (Transferred entry: 7.4.2.6)
Source identifiers: ModelSEED rxn18612
MetaNetX MNXR174925
